MNXR164893: phospholipase A2

Reaction: a phosphatidylserine (MNXM732658) + H2O (WATER) = a 1-acyl-sn-glycero-3-phospho-L-serine (MNXM733045) + a fatty acid (MNXM739618)
Not balanced or not checked.
Compounds:
- a phosphatidylserine (MNXM732658; metacycM:L-1-PHOSPHATIDYL-SERINE), C8H11NO10P*2, charge -1, SMILES [*]C(=O)OC[C@H](COP(=O)([O-])OC[C@H]([NH3+])C(=O)[O-])OC([*])=O
- H2O (WATER; mnx:WATER), H2O, charge 0, SMILES [H]O[H]
- a 1-acyl-sn-glycero-3-phospho-L-serine (MNXM733045; chebi:64379), C7H12NO9P*, charge -1, SMILES [*]C(=O)OC[C@@H](O)COP(=O)([O-])OC[C@H]([NH3+])C(=O)[O-]
- a fatty acid (MNXM739618; metacycM:Fatty-Acids), CO2*, charge -1, SMILES [*]C(=O)[O-]
EC numbers: 3.1.1.4 (phospholipase A2)

The same reaction in each source database:
- MetaCyc RXN-20543: a phosphatidylserine + H2O => a 2-lysophosphatidylserine + a fatty acid + H+
